Organism: Homo sapiens

Complexes listed under this subunit:
[this subunit], UNC93B1 [PDB; PDB:7c76]
[this subunit] x2 [PDB; PDB:7wv5, PDB:7wv3, PDB:7wvf, PDB:7wv4, PDB:7wvj, PDB:2mk9, PDB:2mka, PDB:7wve]

Subunit: TLR3